# NSL complex

Organism: Homo sapiens
Source: CORUM
Cell line: HEK293FRT or Hela cells
Purification: affinity chromatography technology
Reference: PMID 20018852

MSL-associated MOF acetylates nucleosomal histone H4 almost exclusively on lysine 16, NSL-associated MOF exhibits a relaxed specificity and also acetylates nucleosomal histone H4 on lysines 5 and 8 (PMID:20018852).

Subunits (9):
- OGT (O-linked N-acetylglucosamine (GlcNAc) transferase): UDP-N-acetylglucosamine--peptide N-acetylglucosaminyltransferase 110 kDa subunit
- KANSL3 (KAT8 regulatory NSL complex subunit 3): KAT8 regulatory NSL complex subunit 3
- MCRS1 (microspherule protein 1): Microspherule protein 1
- KANSL2 (KAT8 regulatory NSL complex subunit 2): KAT8 regulatory NSL complex subunit 2
- KANSL1 (KAT8 regulatory NSL complex subunit 1): KAT8 regulatory NSL complex subunit 1
- HCFC1 (host cell factor C1): Host cell factor 1
- KAT8 (lysine acetyltransferase 8): Histone acetyltransferase KAT8
- WDR5 (WD repeat domain 5): WD repeat-containing protein 5
- PHF20 (PHD finger protein 20): PHD finger protein 20

Functions: histone H4K5 acetyltransferase activity; histone H4K16 acetyltransferase activity
